Reaction: S-adenosyl-L-homocysteine + H(+) + isorhamnetin = (S)-S-adenosyl-L-methionine + quercetin
Mass and charge balanced.
Compounds:
- S-adenosyl-L-homocysteine (MNXM1102167; chebi:57856), C14H20N6O5S, charge 0, SMILES NC1=NC=NC2=C1N=CN2[C@@H]1O[C@H](CSCC[C@H]([NH3+])C(=O)[O-])[C@@H](O)[C@H]1O
- H(+) (MNXM1; mnx:PROTON), H, charge 1, SMILES [H+]
- isorhamnetin (MNXM8774; chebi:144055), C16H11O7, charge -1, SMILES COC1=C(O)C=CC(C2=C(O)C(=O)C3=C(C=C([O-])C=C3O)O2)=C1
- (S)-S-adenosyl-L-methionine (MNXM1363766; chebi:142094), C15H23N6O5S, charge 1, SMILES C[S@@+](CC[C@H]([NH3+])C(=O)[O-])C[C@H]1O[C@@H](N2C=NC3=C2N=CN=C3N)[C@H](O)[C@@H]1O
- quercetin (MNXM620; chebi:57694), C15H9O7, charge -1, SMILES O=C1C(O)=C(C2=CC(O)=C(O)C=C2)OC2=C1C(O)=CC([O-])=C2

The same reaction in each source database:
- SABIO-RK: S-Adenosyl-L-methionine + Quercetin = S-Adenosyl-L-homocysteine + Isorhamnetin

Names: flavonoid 3',5'-methyltransferase
EC numbers: 2.1.1.267 (flavonoid 3',5'-methyltransferase)
Source identifiers: SABIO-RK 14148
MetaNetX MNXR197108
